Relations of Homo sapiens ATP1A1 in Recon X, through Pathway Commons
Pathway Commons derived these pairs by rule from the database's reactions. Any PMIDs belong to those reactions, and may not test the pair.

ATP1A1 catalyses a step that follows the step catalysed by CLTRN [PMID 8833915, 9159180, 10456317, 15632147, 18195088, 18400692 and 2 more]; RRM1 [PMID 1324004, 2206910, 8833915, 9159180, 10456317, 12719981 and 5 more]; RRM2 [PMID 1324004, 2206910, 8833915, 9159180, 10456317, 12719981 and 5 more]; RRM2B [PMID 1324004, 2206910, 8833915, 9159180, 10456317, 12719981 and 5 more]; SLC10A2 [PMID 2430951, 2477373, 2559024, 2838329, 6469982, 7592981 and 19 more]; SLC12A1 [PMID 2430951, 2477373, 2559024, 2838329, 7629105, 8640224 and 15 more]; SLC12A3 [PMID 2430951, 2477373, 2559024, 2838329, 8528245, 8670281 and 14 more]; SLC12A4 [PMID 2430951, 2477373, 2559024, 2838329, 8663127, 8798450 and 19 more]; SLC12A5 [PMID 2430951, 2477373, 2559024, 2838329, 8663127, 8798450 and 19 more]; SLC12A6 [PMID 2430951, 2477373, 2559024, 2838329, 8663127, 8798450 and 19 more]; SLC12A7 [PMID 2430951, 2477373, 2559024, 2838329, 8663127, 8798450 and 19 more]; SLC13A1 [PMID 2430951, 2477373, 2559024, 2838329, 8798450, 8833915 and 14 more]; SLC13A2 [PMID 2430951, 2477373, 2559024, 2838329, 8798450, 8833915 and 14 more]; SLC13A3 [PMID 2430951, 2477373, 2559024, 2838329, 8798450, 8833915 and 12 more]; SLC13A4 [PMID 2430951, 2477373, 2559024, 2838329, 8798450, 8833915 and 13 more]; SLC13A5 [PMID 2430951, 2477373, 2559024, 2838329, 8798450, 8833915 and 14 more]; SLC17A1 [PMID 2078500, 2430951, 2477373, 2559024, 2838329, 8288239 and 26 more]; SLC17A2 [PMID 8815811, 8833915, 9159180, 10456317, 12750889, 12759754 and 1 more]; SLC17A3 [PMID 8815811, 8833915, 9159180, 10456317, 12750889, 12759754 and 1 more]; SLC17A4 [PMID 8815811, 8833915, 9159180, 10456317, 12750889, 12759754 and 1 more]; SLC1A1 [PMID 2430951, 2477373, 2559024, 2838329, 7521911, 7791878 and 19 more]; SLC1A2 [PMID 2430951, 2477373, 2559024, 2838329, 7521911, 7791878 and 18 more]; SLC1A4 [PMID 8833915, 9159180, 10456317, 11824937, 14502423, 14530974]; SLC1A5 [PMID 8702519, 8833915, 9159180, 10456317, 14530974]; SLC1A6 [PMID 2430951, 2477373, 2559024, 2838329, 7521911, 7791878 and 18 more].
ATP1A1 catalyses a step that follows the step catalysed by SLC1A7 [PMID 2430951, 2477373, 2559024, 2838329, 7521911, 7791878 and 18 more]; SLC20A1 [PMID 2078500, 2430951, 2477373, 2559024, 2838329, 8041748 and 28 more]; SLC22A5 [PMID 2430951, 2477373, 2559024, 2838329, 8798450, 8833915 and 26 more]; SLC23A1 [PMID 2430951, 2477373, 2559024, 2838329, 8798450, 8833915 and 18 more]; SLC24A2 [PMID 2430951, 2477373, 2559024, 2838329, 8798450, 8833915 and 19 more]; SLC24A3 [PMID 2430951, 2477373, 2559024, 2838329, 8798450, 8833915 and 19 more]; SLC25A20 [PMID 8833915, 9159180, 10456317, 10823827]; SLC27A2 [PMID 8833915, 9159180, 10456317, 10479480, 12856180, 15522816]; SLC27A3 [PMID 8833915, 9159180, 9878842, 10456317, 12856180, 15522816]; SLC27A4 [PMID 8833915, 9159180, 9878842, 10456317, 12856180, 15522816]; SLC27A5 [PMID 8833915, 9159180, 10456317, 10479480, 12856180, 15522816]; SLC28A2 [PMID 2430951, 2477373, 2559024, 2838329, 8798450, 8833915 and 21 more]; SLC28A3 [PMID 2430951, 2477373, 2559024, 2838329, 8798450, 8833915 and 20 more]; SLC34A2 [PMID 2078500, 2430951, 2477373, 2559024, 2838329, 8288239 and 29 more]; SLC34A3 [PMID 2078500, 2430951, 2477373, 2559024, 2838329, 8288239 and 26 more]; SLC38A1 [PMID 1348489, 1376926, 2430951, 2477373, 2559024, 2838329 and 25 more]; SLC38A2 [PMID 1348489, 2430951, 2477373, 2559024, 2838329, 7534987 and 25 more]; SLC38A3 [PMID 2430951, 2477373, 2559024, 2838329, 8798450, 8833915 and 14 more]; SLC38A4 [PMID 1348489, 1376926, 7534987, 8833915, 8954799, 9159180 and 12 more]; SLC38A5 [PMID 2430951, 2477373, 2559024, 2838329, 8798450, 8833915 and 14 more]; SLC3A1 [PMID 8833915, 9159180, 10456317, 14770310]; SLC3A2 [PMID 1348489, 1376926, 2430951, 2477373, 2559024, 2838329 and 27 more]; SLC4A10 [PMID 2430951, 2477373, 2559024, 2838329, 8798450, 8833915 and 13 more]; SLC4A7 [PMID 8833915, 9159180, 10456317, 10993873, 11875267, 14722772]; SLC4A8 [PMID 2430951, 2477373, 2559024, 2838329, 8798450, 8833915 and 14 more].
ATP1A1 catalyses a step that follows the step catalysed by SLC5A1 [PMID 1372904, 1415574, 2430951, 2477373, 2490366, 2559024 and 35 more]; SLC5A10 [PMID 1372904, 1415574, 2430951, 2477373, 2559024, 2838329 and 20 more]; SLC5A11 [PMID 1372904, 2430951, 2477373, 2559024, 2838329, 7537337 and 19 more]; SLC5A12 [PMID 1372904, 1415574, 2430951, 2477373, 2559024, 2838329 and 20 more]; SLC5A2 [PMID 1372904, 1415574, 2430951, 2477373, 2559024, 2838329 and 24 more]; SLC5A3 [PMID 1372904, 1415574, 2430951, 2477373, 2490366, 2559024 and 30 more]; SLC5A5 [PMID 1372904, 2430951, 2477373, 2490366, 2559024, 2838329 and 25 more]; SLC5A7 [PMID 2430951, 2477373, 2559024, 2838329, 8798450, 8833915 and 13 more]; SLC5A9 [PMID 1372904, 1415574, 2430951, 2477373, 2559024, 2838329 and 24 more]; SLC6A1 [PMID 2387399, 2430951, 2477373, 2559024, 2838329, 7874447 and 15 more]; SLC6A11 [PMID 2387399, 2430951, 2477373, 2559024, 2838329, 7874447 and 17 more]; SLC6A12 [PMID 2430951, 2477373, 2559024, 2838329, 7589472, 7945388 and 15 more]; SLC6A13 [PMID 2387399, 2430951, 2477373, 2559024, 2838329, 7874447 and 15 more]; SLC6A14 [PMID 1348489, 1376926, 2430951, 2477373, 2559024, 2838329 and 30 more]; SLC6A2 [PMID 2008212, 2430951, 2477373, 2559024, 2838329, 8798450 and 13 more]; SLC6A20 [PMID 2430951, 2477373, 2559024, 2838329, 8798450, 8833915 and 15 more]; SLC6A3 [PMID 2430951, 2477373, 2559024, 2838329, 8798450, 8833915 and 12 more]; SLC6A4 [PMID 2430951, 2477373, 2559024, 2838329, 7681602, 8798450 and 14 more]; SLC6A5 [PMID 2430951, 2477373, 2559024, 2838329, 8183239, 8798450 and 14 more]; SLC6A6 [PMID 1324004, 2206910, 2430951, 2477373, 2559024, 2838329 and 18 more]; SLC6A7 [PMID 2430951, 2477373, 2559024, 2838329, 7651355, 7945388 and 14 more]; SLC6A8 [PMID 2430951, 2477373, 2559024, 2838329, 7945388, 7953292 and 14 more]; SLC7A1 [PMID 1348489, 1376926, 7534987, 8833915, 8954799, 9159180 and 12 more]; SLC7A2 [PMID 1348489, 1376926, 7534987, 8833915, 8954799, 9159180 and 12 more]; SLC7A3 [PMID 1348489, 1376926, 7534987, 8833915, 8954799, 9159180 and 12 more].
ATP1A1 catalyses a step that follows the step catalysed by SLC7A5 [PMID 8833915, 9159180, 10456317, 14770309, 14770310]; SLC7A6 [PMID 2430951, 2477373, 2559024, 2838329, 8798450, 8833915 and 16 more]; SLC7A7 [PMID 2430951, 2477373, 2559024, 2838329, 8798450, 8833915 and 15 more]; SLC7A9 [PMID 8833915, 9159180, 10456317, 12811560]; SLC8A2 [PMID 1374913, 2430951, 2477373, 2484986, 2559024, 2838329 and 16 more]; SLC9A1 [PMID 2430951, 2477373, 2536298, 2559024, 2581505, 2838329 and 20 more]; SLC9A2 [PMID 2430951, 2477373, 2536298, 2559024, 2581505, 2838329 and 20 more]; SLC9A3 [PMID 2430951, 2477373, 2536298, 2559024, 2581505, 2838329 and 20 more]; SLC9A4 [PMID 2430951, 2477373, 2536298, 2559024, 2581505, 2838329 and 20 more]; SLC9A7 [PMID 8833915, 9159180, 10456317, 11279194, 15522866]; SLC9A8 [PMID 8833915, 9159180, 10456317, 11279194, 15522866].
ATP1A1 catalyses a step that precedes the step catalysed by CLTRN [PMID 8833915, 9159180, 10456317, 15632147, 18195088, 18400692 and 2 more]; RRM1 [PMID 1324004, 2206910, 8833915, 9159180, 10456317, 12719981 and 5 more]; RRM2 [PMID 1324004, 2206910, 8833915, 9159180, 10456317, 12719981 and 5 more]; RRM2B [PMID 1324004, 2206910, 8833915, 9159180, 10456317, 12719981 and 5 more]; SLC10A2 [PMID 2430951, 2477373, 2559024, 2838329, 6469982, 7592981 and 19 more]; SLC12A1 [PMID 2430951, 2477373, 2559024, 2838329, 7629105, 8640224 and 17 more]; SLC12A3 [PMID 2430951, 2477373, 2559024, 2838329, 8528245, 8670281 and 16 more]; SLC12A4 [PMID 2430951, 2477373, 2559024, 2838329, 8663127, 8798450 and 19 more]; SLC12A5 [PMID 2430951, 2477373, 2559024, 2838329, 8663127, 8798450 and 19 more]; SLC12A6 [PMID 2430951, 2477373, 2559024, 2838329, 8663127, 8798450 and 20 more]; SLC12A7 [PMID 2430951, 2477373, 2559024, 2838329, 8663127, 8798450 and 19 more]; SLC13A1 [PMID 2430951, 2477373, 2559024, 2838329, 8798450, 8833915 and 14 more]; SLC13A2 [PMID 2430951, 2477373, 2559024, 2838329, 8798450, 8833915 and 14 more]; SLC13A3 [PMID 2430951, 2477373, 2559024, 2838329, 8798450, 8833915 and 12 more]; SLC13A4 [PMID 2430951, 2477373, 2559024, 2838329, 8798450, 8833915 and 13 more]; SLC13A5 [PMID 2430951, 2477373, 2559024, 2838329, 8798450, 8833915 and 14 more]; SLC17A1 [PMID 2078500, 2430951, 2477373, 2559024, 2838329, 8288239 and 26 more]; SLC17A2 [PMID 8815811, 8833915, 9159180, 10456317, 12750889, 12759754 and 1 more]; SLC17A3 [PMID 8815811, 8833915, 9159180, 10456317, 12750889, 12759754 and 1 more]; SLC17A4 [PMID 8815811, 8833915, 9159180, 10456317, 12750889, 12759754 and 1 more]; SLC1A1 [PMID 2430951, 2477373, 2559024, 2838329, 7521911, 7791878 and 22 more]; SLC1A2 [PMID 2430951, 2477373, 2559024, 2838329, 7521911, 7791878 and 18 more]; SLC1A4 [PMID 8833915, 9159180, 10456317, 11824937, 14502423, 14530974]; SLC1A5 [PMID 8702519, 8833915, 9159180, 10456317, 14530974]; SLC1A6 [PMID 2430951, 2477373, 2559024, 2838329, 7521911, 7791878 and 18 more].
ATP1A1 catalyses a step that precedes the step catalysed by SLC1A7 [PMID 2430951, 2477373, 2559024, 2838329, 7521911, 7791878 and 18 more]; SLC20A1 [PMID 2078500, 2430951, 2477373, 2559024, 2838329, 8041748 and 28 more]; SLC22A5 [PMID 2430951, 2477373, 2559024, 2838329, 8798450, 8833915 and 31 more]; SLC23A1 [PMID 2430951, 2477373, 2559024, 2838329, 8798450, 8833915 and 18 more]; SLC24A2 [PMID 2430951, 2477373, 2559024, 2838329, 8798450, 8833915 and 19 more]; SLC24A3 [PMID 2430951, 2477373, 2559024, 2838329, 8798450, 8833915 and 19 more]; SLC25A20 [PMID 8833915, 9159180, 10456317, 10823827]; SLC27A2 [PMID 8833915, 9159180, 10456317, 10479480, 12856180, 15522816]; SLC27A3 [PMID 8833915, 9159180, 9878842, 10456317, 12856180, 15522816]; SLC27A4 [PMID 8833915, 9159180, 9878842, 10456317, 12856180, 15522816]; SLC27A5 [PMID 8833915, 9159180, 10456317, 10479480, 12856180, 15522816]; SLC28A2 [PMID 2430951, 2477373, 2559024, 2838329, 8798450, 8833915 and 21 more]; SLC28A3 [PMID 2430951, 2477373, 2559024, 2838329, 8798450, 8833915 and 20 more]; SLC34A2 [PMID 2078500, 2430951, 2477373, 2559024, 2838329, 8288239 and 32 more]; SLC34A3 [PMID 2078500, 2430951, 2477373, 2559024, 2838329, 8288239 and 28 more]; SLC38A1 [PMID 1348489, 1376926, 2430951, 2477373, 2559024, 2838329 and 25 more]; SLC38A2 [PMID 1348489, 2430951, 2477373, 2559024, 2838329, 7534987 and 25 more]; SLC38A3 [PMID 2430951, 2477373, 2559024, 2838329, 8798450, 8833915 and 14 more]; SLC38A4 [PMID 1348489, 1376926, 7534987, 8833915, 8954799, 9159180 and 12 more]; SLC38A5 [PMID 2430951, 2477373, 2559024, 2838329, 8798450, 8833915 and 14 more]; SLC3A1 [PMID 8833915, 9159180, 10456317, 14770310]; SLC3A2 [PMID 1348489, 1376926, 2430951, 2477373, 2559024, 2838329 and 31 more]; SLC4A10 [PMID 2430951, 2477373, 2559024, 2838329, 8798450, 8833915 and 13 more]; SLC4A7 [PMID 8833915, 9159180, 10456317, 10993873, 11875267, 14722772]; SLC4A8 [PMID 2430951, 2477373, 2559024, 2838329, 8798450, 8833915 and 14 more].
ATP1A1 catalyses a step that precedes the step catalysed by SLC5A1 [PMID 1372904, 1415574, 2430951, 2477373, 2490366, 2559024 and 37 more]; SLC5A10 [PMID 1372904, 1415574, 2430951, 2477373, 2559024, 2838329 and 20 more]; SLC5A11 [PMID 1372904, 2430951, 2477373, 2559024, 2838329, 7537337 and 19 more]; SLC5A12 [PMID 1372904, 1415574, 2430951, 2477373, 2559024, 2838329 and 20 more]; SLC5A2 [PMID 1372904, 1415574, 2430951, 2477373, 2559024, 2838329 and 25 more]; SLC5A3 [PMID 1372904, 1415574, 2430951, 2477373, 2490366, 2559024 and 30 more]; SLC5A5 [PMID 1372904, 2430951, 2477373, 2490366, 2559024, 2838329 and 28 more]; SLC5A7 [PMID 2430951, 2477373, 2559024, 2838329, 8798450, 8833915 and 14 more]; SLC5A9 [PMID 1372904, 1415574, 2430951, 2477373, 2559024, 2838329 and 24 more]; SLC6A1 [PMID 2387399, 2430951, 2477373, 2559024, 2838329, 7874447 and 15 more]; SLC6A11 [PMID 2387399, 2430951, 2477373, 2559024, 2838329, 7874447 and 17 more]; SLC6A12 [PMID 2430951, 2477373, 2559024, 2838329, 7589472, 7945388 and 15 more]; SLC6A13 [PMID 2387399, 2430951, 2477373, 2559024, 2838329, 7874447 and 15 more]; SLC6A14 [PMID 1348489, 1376926, 2430951, 2477373, 2559024, 2838329 and 32 more]; SLC6A2 [PMID 2008212, 2430951, 2477373, 2559024, 2838329, 8798450 and 14 more]; SLC6A20 [PMID 2430951, 2477373, 2559024, 2838329, 8798450, 8833915 and 16 more]; SLC6A3 [PMID 2430951, 2477373, 2559024, 2838329, 8798450, 8833915 and 14 more]; SLC6A4 [PMID 2430951, 2477373, 2559024, 2838329, 7681602, 8798450 and 14 more]; SLC6A5 [PMID 2430951, 2477373, 2559024, 2838329, 8183239, 8798450 and 15 more]; SLC6A6 [PMID 1324004, 2206910, 2430951, 2477373, 2559024, 2838329 and 18 more]; SLC6A7 [PMID 2430951, 2477373, 2559024, 2838329, 7651355, 7945388 and 14 more]; SLC6A8 [PMID 2430951, 2477373, 2559024, 2838329, 7945388, 7953292 and 14 more]; SLC7A1 [PMID 1348489, 1376926, 7534987, 8833915, 8954799, 9159180 and 12 more]; SLC7A2 [PMID 1348489, 1376926, 7534987, 8833915, 8954799, 9159180 and 12 more]; SLC7A3 [PMID 1348489, 1376926, 7534987, 8833915, 8954799, 9159180 and 12 more].
ATP1A1 catalyses a step that precedes the step catalysed by SLC7A5 [PMID 8833915, 9159180, 10456317, 14770309, 14770310]; SLC7A6 [PMID 2430951, 2477373, 2559024, 2838329, 8798450, 8833915 and 16 more]; SLC7A7 [PMID 2430951, 2477373, 2559024, 2838329, 8798450, 8833915 and 19 more]; SLC7A9 [PMID 8833915, 9159180, 10456317, 12811560]; SLC8A2 [PMID 1374913, 2430951, 2477373, 2484986, 2559024, 2838329 and 16 more]; SLC9A1 [PMID 2430951, 2477373, 2536298, 2559024, 2581505, 2838329 and 20 more]; SLC9A2 [PMID 2430951, 2477373, 2536298, 2559024, 2581505, 2838329 and 20 more]; SLC9A3 [PMID 2430951, 2477373, 2536298, 2559024, 2581505, 2838329 and 20 more]; SLC9A4 [PMID 2430951, 2477373, 2536298, 2559024, 2581505, 2838329 and 20 more]; SLC9A7 [PMID 8833915, 9159180, 10456317, 11279194, 15522866]; SLC9A8 [PMID 8833915, 9159180, 10456317, 11279194, 15522866].
ATP1A1 controls transport of the chemical Sodium [PMID 8833915, 9159180, 10456317]; potassium(1+) [PMID 2430951, 2477373, 2559024, 2838329, 8798450, 8833915 and 10 more].
ATP1A1 is in a complex with ATP1B1 [PMID 14681455, 18075585, 19542013, 21228272, 25772291, 35803952 and 1 more]; ATP1B2; ATP1B3; ATP1B4.